Differential response to waterlogging stress in rapeseed (Brassica napus L.): insights from physiological, transcriptomic, and metabolomic analyses
Differential response to waterlogging stress in rapeseed (Brassica napus L.): insights from physiological, transcriptomic, and metabolomic analyses. Menglin Zhou, et al. BMC Plant Biol. 2026;26(NA). PMC13003617, F6

The differential genes and differential metabolites of D199 were enriched in the tryptophan metabolic pathway under waterlogging stress
